sansalvamide biosynthetic gene cluster (FunBGCs FBGC00351)

Organism: Fusarium vanettenii 77-13-4
Core enzymes: NRPS

Genes, in cluster order
- NRPS30 (NECHADRAFT_106280; XP_003044554.1): nonribosomal peptide synthetase NRPS30
- NECHADRAFT_45914 (XP_003044437.1): aldo-keto reductase NECHADRAFT_45914

References: PMID 26936154, doi:10.1007/s00294-016-0584-4